Accumulation, Cytosolic toxic Tau oligomers leads to Neuroinflammation
Key event relationship 2507, AOP-Wiki
Upstream event: Accumulation, Cytosolic toxic Tau oligomers
Downstream event: Neuroinflammation

Part of:
- A cholesterol/glucose dysmetabolism initiated Tau-driven AOP toward memory loss (AO) in sporadic Alzheimer's Disease with plausible MIE's plug-ins for environmental neurotoxicants (AOP 429)